tig
Bacillus subtilis 168, DBTBS 4.1

Genes
Genes Synonyms Direction Genome position Function COG ID
tig yzzH - 2886315..2887589 COG0544O

Operon evidence: Genome analysis
Reference: Wipat A, et al. (1996)

Promoters

No Data

Terminator

Terminator sequence Absolute position Position from stop codon Free energy [kcal/mol] Downstream of
AACAGGGCGCGAATCATTCGTGCCTTGTTTTGTACAATT
     >>>>>>>>   <<<<<<<<
2886264..2886282
33..51
-13.0
tig
